# SLC35C1
Organism: Homo sapiens
Identifier: Q96A29
Protein name: GDP-fucose transporter 1

Regulation collected from pathway and interaction resources:
- E2F4 (Transcription factor E2F4) regulates transcription of SLC35C1 [HTRIdb; PMID 17531812]

Intercellular roles and location: intracellular, receptor, transmembrane